Organism: Homo sapiens
Source: HGNC, mainclass

Members (3):
- C9orf72, SMCR8, WDR41

Category: SWC tripartite complex